FatR regulon
Bacillus pumilus SAFR-032, RegPrecise 3

Biological process: Toxic fatty acid stress response
Effector: Oleate; Gamma-linolenic acid; Linoleate; Phytanate
Regulator family: TetR
Regulator locus tag: BPUM_1679
Regulog: FatR - Bacillales
Regulator type: Transcription factor
Regulation mode: repressor
Size: 2 genes in 1 operons
Method: comparative genomics reconstruction; positions are relative to the first gene's start codon

Regulated operons:
Operon fatR-cypB
  Site: GGAATGAATGTTCATTCC at -40 (score 7)
  fatR (BPUM_1679): Transcriptional regulator for cytochrome P450 102A3, TetR family
  cypB (BPUM_1680): Cytochrome P450 CYP102A3
